Pathway figure: Model for the mobilization of Ty1 elements through a branch of the DNA-damage checkpoint pathway triggered by telomere erosion
Paper: Activation of a LTR-retrotransposon by telomere erosion. Derek T. Scholes, et al. Proc Natl Acad Sci U S A. 2003 Dec 23;100(26):15736-15741. PMC307637, F5
Automatic matches of the figure's words to Homo sapiens gene names (unchecked): MRE11, RAD50, RAD17, ATR, RAD9A, ATM, CHEK2, WARS1

Caption: Model for the mobilization of Ty1 elements through a branch of the DNA-damage checkpoint pathway triggered by telomere erosion. This model is based on our findings and the established roles of components of the DNA-damage response and telomere checkpoint pathways (, , , ). (a) DNA damage can trigger arrest at the G2/M checkpoint and induction of DNA repair through either the Rad24/Mec1 arm or the MRX/Tel1 arm of the pathway. (b) The telomere checkpoint pathway utilizes some components of the DNA-damage checkpoint pathway to arrest growth. (c) Ty1 transposition is triggered by telomere erosion through the telomere checkpoint pathway, but, unlike G2/M arrest, activation of transposition requires Rad9 and probably Rad53.
